Relations of Homo sapiens PDE6H in HumanCyc, through Pathway Commons
Pathway Commons derived these pairs by rule from the database's reactions. Any PMIDs belong to those reactions, and may not test the pair.

PDE6H controls production of mononucleotide.
PDE6H is in a complex with PDE6A; PDE6B.